Causal activity model. Organism: Saccharomyces cerevisiae S288C.

1. lanosterol synthase activity, enabled by ERG7 [GO_REF:0000123, PMID 18842050]
   (S)-2,3-epoxysqualene => lanosterol [GO_REF:0000123]
   occurs in: cytosol [GO_REF:0000123]
   part of: sterol biosynthetic process [GO_REF:0000123]

Gene products: ERG7

Model: lanosterol biosynthesis